phosphoric acid
Danio rerio, Comparative Toxicogenomics Database, MeSH C030242

Effects on cell and tissue processes:
- [bisphenol AF affects phosphate-containing compound metabolic process] which affects the abundance of phosphoric acid, in Tissues (PMID 36152365)
- [bisphenol F affects phosphate-containing compound metabolic process] which affects the abundance of phosphoric acid, in Tissues (PMID 36152365)
- [bisphenol S affects phosphate-containing compound metabolic process] which affects the abundance of phosphoric acid, in Tissues (PMID 36152365)
